Protein lipoylation via endogenous pathway in Corynebacterium glutamicum (strain ATCC 13032 / DSM 20300 / JCM 1318 / BCRC 11384 / CCUG 27702 / LMG 3730 / NBRC 12168 / NCIMB 10025 / NRRL B-2784 / 534)

Class: Protein modification

Sub-pathway: protein N(6)-(lipoyl)lysine from octanoyl-[acyl-carrier-protein]
Step 1 of 2: Octanoyltransferase, gene lipB (Cgl2208), UniProt Q8NNJ1, EC 2.3.1.181
  octanoyl-[ACP] + L-lysyl-[protein] = N(6)-octanoyl-L-lysyl-[protein] + holo-[ACP] + H(+) [RHEA:17665]
  Location: Cytoplasm
  Function: Catalyzes the transfer of endogenously produced octanoic acid from octanoyl-acyl-carrier-protein onto the lipoyl domains of lipoate-dependent enzymes. Lipoyl-ACP can also act as a substrate although octanoyl-ACP is likely to be the physiological substrate.
  Evidence for the pathway: by sequence model
Step 2 of 2: Lipoyl synthase, gene lipA (Cgl2209), UniProt Q8NNJ0, EC 2.8.1.8
  [[Fe-S] cluster scaffold protein carrying a second [4Fe-4S](2+) cluster] + N(6)-octanoyl-L-lysyl-[protein] + 2 oxidized [2Fe-2S]-[ferredoxin] + 2 S-adenosyl-L-methionine + 4 H(+) = [[Fe-S] cluster scaffold protein] + N(6)-[(R)-dihydrolipoyl]-L-lysyl-[protein] + 4 Fe(3+) + 2 hydrogen sulfide + 2 5'-deoxyadenosine + 2 L-methionine + 2 reduced [2Fe-2S]-[ferredoxin] [RHEA:16585]
  Cofactors: [4Fe-4S] cluster
  Location: Cytoplasm
  Evidence for the pathway: by sequence model
